Enzyme: UDP-N-acetylgalactosamine diphosphorylase
EC 2.7.7.83
Class: Transferases > Transferring phosphorus-containing groups > Nucleotidyltransferases
Systematic name: UTP:N-acetyl-alpha-D-galactosamine-1-phosphate uridylyltransferase

[Reaction]
* UTP + N-acetyl-alpha-D-galactosamine 1-phosphate = diphosphate + UDP-N-acetyl-alpha-D-galactosamine

[Reactions in KEGG]
* UTP + N-Acetyl-alpha-D-galactosamine 1-phosphate <=> Diphosphate + UDP-N-acetyl-D-galactosamine (R10183)

[Substrates]
* UTP; N-acetyl-alpha-D-galactosamine 1-phosphate

[Products]
* diphosphate; UDP-N-acetyl-alpha-D-galactosamine

[Pathways]
* Amino sugar and nucleotide sugar metabolism (map00520)
* Metabolic pathways (map01100)

[Comment]
* The enzyme from plants and animals also has activity toward N-acetyl-alpha-D-glucosamine 1-phosphate (cf. EC 2.7.7.23, UDP-N-acetylglucosamine diphosphorylase) [1,2].

[Orthologs]
* UDP-N-acetylglucosamine/UDP-N-acetylgalactosamine diphosphorylase (UAP1, K00972): human UAP1, UAP1L1; budding yeast QRI1; Arabidopsis GlcNAc1pUT1, GlcNAc1pUT2
* UDP-N-acetylglucosamine diphosphorylase / glucose-1-phosphate thymidylyltransferase / UDP-N-acetylgalactosamine diphosphorylase / glucosamine-1-phosphate N-acetyltransferase / galactosamine-1-phosphate N-acetyltransferase (K23144)

[History]
* EC 2.7.7.83 created 2012

[References]
* Wang-Gillam A et al. A 17-amino acid insert changes UDP-N-acetylhexosamine pyrophosphorylase specificity from UDP-GalNAc to UDP-GlcNAc. J Biol Chem 273:27055-7 (1998) PMID:9765219
* Peneff C et al. Crystal structures of two human pyrophosphorylase isoforms in complexes with UDPGlc(Gal)NAc: role of the alternatively spliced insert in the enzyme oligomeric assembly and active site architecture. EMBO J 20:6191-202 (2001) PMID:11707391
